# tau-Fluvalinate
KEGG compound C18790

Properties:
Formula: C26H22ClF3N2O3
Exact mass: 502.1271
Mol weight: 502.91

Classification:
Pesticides > Pesticides > Insecticides > Pyrethroid insecticides

Cross-references:
CAS: 102851-06-9
PubChem: 124489464
